Reaction: [Isocitrate dehydrogenase (NADP+)] phosphate <-> Phosphate + [Isocitrate dehydrogenase (NADP+)] (SABIO-RK)

Escherichia coli: Phosphoric monoester hydrolases (EC 3.1.3), aceK (P11071), icd (P08200). Source: Bacillus subtilis isocitrate dehydrogenase. A substrate analogue for Escherichia coli isocitrate dehydrogenase kinase/phosphatase (PMID 11751849).
  - [Isocitrate dehydrogenase (NADP+)] phosphate + [Isocitrate dehydrogenase (NADP+)] phosphate => Phosphate + [Isocitrate dehydrogenase (NADP+)]; recombinant; pH 7.5, 37 °C; concentration(unknown compound) 8.4e-05 mg/ml, concentration(ATP) 0.001 M, Vmax 9.667e-07 ± 3.167e-08 mol s^-1 g^-1, Km([Isocitrate dehydrogenase (NADP+)] phosphate) 8.3e-07 ± 5e-08 M
Escherichia coli: Phosphoric monoester hydrolases (EC 3.1.3), icd (P39126), aceK (P11071). Source: Bacillus subtilis isocitrate dehydrogenase. A substrate analogue for Escherichia coli isocitrate dehydrogenase kinase/phosphatase (PMID 11751849).
  - [Isocitrate dehydrogenase (NADP+)] phosphate + [Isocitrate dehydrogenase (NADP+)] phosphate => [Isocitrate dehydrogenase (NADP+)] + Phosphate; recombinant; pH 7.5, 37 °C; concentration(unknown compound) 0.026 mg/ml, Vmax 6.717e-06 ± 4e-07 mol s^-1 g^-1, Km([Isocitrate dehydrogenase (NADP+)] phosphate) 0.00286 ± 0.000149 M, concentration(ATP) 0.001 M